# PTS system, beta-glucosides-specific IIB component
KEGG ortholog K02756
Symbol: PTS-Bgl-EIIB, bglF
EC: 2.7.1.69

Pathways
Phosphotransferase system (PTS)

Functional classification
KEGG pathway modules > Structural complex > Environmental information processing > Phosphotransferase system (PTS) > M00271  PTS system, beta-glucosides-specific II component
Enzymes > 2. Transferases > 2.7  Transferring phosphorus-containing groups > 2.7.1  Phosphotransferases with an alcohol group as acceptor > 2.7.1.69  protein-Npi-phosphohistidine---sugar phosphotransferase
Transporters > Phosphotransferase System (PTS) > Enzyme II > Teta-glucosides-specific II component

Cross-references
COG:
GO:
